# Csh1p/Csg2p complex
Organism: Saccharomyces cerevisiae S288C
Source: CYC2008 curated catalogue

Subunits:
1. CSG2
2. CSH1

Method: Affinity Capture-Western
References: PMID 12954640